Curated chemical-gene interactions, Comparative Toxicogenomics Database (part 11 of 12)
Organism: Homo sapiens

- SULT1A1 gene SNP affects the susceptibility to [[Coal results in increased abundance of the compound] which results in increased abundance of Air Pollutants] (PMID 24307569)
- [the compound results in increased abundance of Air Pollutants] which results in decreased expression of SULT1E1 mRNA (PMID 38245732)
- [the compound results in increased abundance of Air Pollutants] which affects the expression of SUPT5H mRNA (PMID 38245732)
- Decitabine inhibits the reaction [the compound results in decreased expression of SVEP1 mRNA] (PMID 21095227)
- [[Coal results in increased abundance of the compound] which results in increased abundance of Air Pollutants] which results in decreased expression of SVIP mRNA (PMID 26468118)
- [the compound results in increased abundance of Air Pollutants] which results in increased expression of SYBU mRNA (PMID 38245732)
- [the compound results in increased abundance of Air Pollutants] which results in increased expression of SYNE2 mRNA (PMID 38245732)
- [the compound results in increased abundance of Air Pollutants] which results in decreased expression of SYNGR1 mRNA (PMID 38245732)
- [the compound results in increased abundance of Air Pollutants] which results in increased expression of SYNJ2BP mRNA (PMID 38245732)
- [the compound results in increased abundance of Air Pollutants] which results in decreased expression of SYNPO2 mRNA (PMID 38245732)
- Decitabine inhibits the reaction [the compound results in decreased expression of SYT14 mRNA] (PMID 21095227)
- Decitabine inhibits the reaction [the compound results in decreased expression of SYT3 mRNA] (PMID 21095227)
- [the compound results in increased abundance of Air Pollutants] which results in increased expression of SYT5 mRNA (PMID 38245732)
- [[Coal results in increased abundance of the compound] which results in increased abundance of Air Pollutants] which results in decreased expression of SYTL4 mRNA (PMID 26468118)
- [the compound results in increased abundance of Air Pollutants] which results in increased expression of SYVN1 mRNA (PMID 38245732)
- [[Coal results in increased abundance of the compound] which results in increased abundance of Air Pollutants] which results in decreased expression of TAF1B mRNA (PMID 26468118)
- [[Coal results in increased abundance of the compound] which results in increased abundance of Air Pollutants] which results in decreased expression of TAF1D mRNA (PMID 26468118)
- Decitabine inhibits the reaction [the compound results in decreased expression of TAF7L mRNA] (PMID 21095227)
- [the compound results in increased abundance of Air Pollutants] which results in decreased expression of TAX1BP3 mRNA (PMID 38245732)
- [[Coal results in increased abundance of the compound] which results in increased abundance of Air Pollutants] which results in increased expression of TBX5 mRNA (PMID 26468118)
- [the compound results in increased abundance of Air Pollutants] which results in increased expression of TCF7 mRNA (PMID 38245732)
- [the compound results in increased abundance of Air Pollutants] which results in decreased expression of TCIM mRNA (PMID 38245732)
- [the compound results in increased abundance of Air Pollutants] which results in decreased expression of TCIRG1 mRNA (PMID 38245732)
- [the compound results in increased abundance of Air Pollutants] which results in increased expression of TCN1 mRNA (PMID 38245732)
- [the compound results in increased abundance of Air Pollutants] which results in increased expression of TCTN1 mRNA (PMID 38245732)
- [the compound results in increased abundance of Air Pollutants] which results in increased expression of TCTN2 mRNA (PMID 38245732)
- [the compound results in increased abundance of Air Pollutants] which results in decreased expression of TDG mRNA (PMID 38245732)
- [[Coal results in increased abundance of the compound] which results in increased abundance of Air Pollutants] which results in decreased expression of TDRD3 mRNA (PMID 26468118)
- [the compound results in increased abundance of Air Pollutants] which results in increased expression of TECR mRNA (PMID 38245732)
- [the compound results in increased abundance of Air Pollutants] which results in increased expression of TEDC1 mRNA (PMID 38245732)
- [the compound results in increased abundance of Air Pollutants] which results in increased expression of TEKT1 mRNA (PMID 38245732)
- [the compound results in increased abundance of Air Pollutants] which results in increased expression of TEKT2 mRNA (PMID 38245732)
- [the compound results in increased abundance of Air Pollutants] which results in increased expression of TEKT4 mRNA (PMID 38245732)
- [the compound results in increased abundance of Air Pollutants] which results in decreased expression of TENT4A mRNA (PMID 38245732)
- [the compound results in increased abundance of Air Pollutants] which results in increased expression of TEPSIN mRNA (PMID 38245732)
- [[Coal results in increased abundance of the compound] which results in increased abundance of Air Pollutants] which results in decreased expression of TES mRNA (PMID 26468118)
- [the compound results in increased abundance of Air Pollutants] which results in decreased expression of TET3 mRNA (PMID 38245732)
- [the compound results in increased abundance of Air Pollutants] which results in increased expression of TEX26 mRNA (PMID 38245732)
- [the compound results in increased abundance of Air Pollutants] which results in increased expression of TF mRNA (PMID 38245732)
- [the compound results in increased abundance of Air Pollutants] which results in decreased expression of TFAP2A mRNA (PMID 38245732)
- [[Coal results in increased abundance of the compound] which results in increased abundance of Air Pollutants] which results in decreased expression of TFB2M mRNA (PMID 26468118)
- [the compound results in increased abundance of Air Pollutants] which results in increased expression of TFF3 mRNA (PMID 38245732)
- [the compound results in increased abundance of Air Pollutants] which results in increased expression of TFIP11-DT mRNA (PMID 38245732)
- [the compound results in increased abundance of Air Pollutants] which results in decreased expression of TFPI2 mRNA (PMID 38245732)
- [the compound results in increased abundance of Air Pollutants] which results in increased expression of TFPT mRNA (PMID 38245732)
- [the compound results in increased abundance of Air Pollutants] which results in decreased expression of TGFB2-OT1 mRNA (PMID 38245732)
- [the compound results in increased abundance of Air Pollutants] which results in decreased expression of TGM2 mRNA (PMID 38245732)
- [[Coal results in increased abundance of the compound] which results in increased abundance of Air Pollutants] which results in increased expression of TGM7 mRNA (PMID 26468118)
- [[Coal results in increased abundance of the compound] which results in increased abundance of Air Pollutants] which results in decreased expression of THAP6 mRNA (PMID 26468118)
- Decitabine inhibits the reaction [the compound results in decreased expression of THBS1 mRNA] (PMID 21095227)
- [the compound results in increased abundance of Air Pollutants] which results in increased expression of THBS3-AS1 mRNA (PMID 38245732)
- [the compound results in increased abundance of Air Pollutants] which results in increased expression of THSD8 mRNA (PMID 38245732)
- [[Coal results in increased abundance of the compound] which results in increased abundance of Air Pollutants] which results in decreased expression of TIGD7 mRNA (PMID 26468118)
- [the compound results in increased abundance of Air Pollutants] which results in increased expression of TIMELESS mRNA (PMID 38245732)
- [[Coal results in increased abundance of the compound] which results in increased abundance of Air Pollutants] which results in decreased expression of TIMM17A mRNA (PMID 26468118)
- [the compound results in increased abundance of Air Pollutants] which results in decreased expression of TIMM8B mRNA (PMID 38245732)
- [the compound results in increased abundance of Air Pollutants] which results in decreased expression of TIMM9 mRNA (PMID 38245732)
- [the compound results in increased abundance of Air Pollutants] which results in decreased expression of TJP1 mRNA (PMID 38245732)
- [the compound results in increased abundance of Air Pollutants] which results in increased expression of TJP3 mRNA (PMID 38245732)
- [the compound results in increased abundance of Air Pollutants] which results in decreased expression of TLR5 mRNA (PMID 38245732)
- [the compound results in increased abundance of Air Pollutants] which results in increased expression of TM4SF19 mRNA (PMID 38245732)
- [the compound results in increased abundance of Air Pollutants] which results in increased expression of TM9SF1 mRNA (PMID 38245732)
- [the compound results in increased abundance of Air Pollutants] which results in decreased expression of TMA16 mRNA (PMID 38245732)
- [the compound results in increased abundance of Air Pollutants] which results in increased expression of TMCO6 mRNA (PMID 38245732)
- [[Coal results in increased abundance of the compound] which results in increased abundance of Air Pollutants] which results in decreased expression of TMED10P1 mRNA (PMID 26468118)
- [the compound results in increased abundance of Air Pollutants] which results in decreased expression of TMED7 mRNA (PMID 38245732)
- [the compound results in increased abundance of Air Pollutants] which results in decreased expression of TMEM106B mRNA (PMID 38245732)
- [the compound results in increased abundance of Air Pollutants] which results in increased expression of TMEM109 mRNA (PMID 38245732)
- [the compound results in increased abundance of Air Pollutants] which results in increased expression of TMEM125 mRNA (PMID 38245732)
- [[Coal results in increased abundance of the compound] which results in increased abundance of Air Pollutants] which results in decreased expression of TMEM126B mRNA (PMID 26468118)
- [the compound results in increased abundance of Air Pollutants] which results in increased expression of TMEM138 mRNA (PMID 38245732)
- [the compound results in increased abundance of Air Pollutants] which results in decreased expression of TMEM14C mRNA (PMID 38245732)
- [[Coal results in increased abundance of the compound] which results in increased abundance of Air Pollutants] which results in decreased expression of TMEM161B mRNA (PMID 26468118)
- [[Coal results in increased abundance of the compound] which results in increased abundance of Air Pollutants] which results in decreased expression of TMEM167A mRNA (PMID 26468118)
- [the compound results in increased abundance of Air Pollutants] which results in increased expression of TMEM175 mRNA (PMID 38245732)
- [the compound results in increased abundance of Air Pollutants] which results in increased expression of TMEM190 mRNA (PMID 38245732)
- [[Coal results in increased abundance of the compound] which results in increased abundance of Air Pollutants] which results in decreased expression of TMEM209 mRNA (PMID 26468118)
- [the compound results in increased abundance of Air Pollutants] which results in increased expression of TMEM212 mRNA (PMID 38245732)
- [the compound results in increased abundance of Air Pollutants] which results in increased expression of TMEM214 mRNA (PMID 38245732)
- [the compound results in increased abundance of Air Pollutants] which results in increased expression of TMEM231 mRNA (PMID 38245732)
- [the compound results in increased abundance of Air Pollutants] which results in increased expression of TMEM232 mRNA (PMID 38245732)
- [the compound results in increased abundance of Air Pollutants] which results in decreased expression of TMEM35B mRNA (PMID 38245732)
- [the compound results in increased abundance of Air Pollutants] which results in decreased expression of TMEM41B mRNA (PMID 38245732)
- [the compound results in increased abundance of Air Pollutants] which results in increased expression of TMEM45B mRNA (PMID 38245732)
- Decitabine inhibits the reaction [the compound results in decreased expression of TMEM47 mRNA] (PMID 21095227)
- [[Coal results in increased abundance of the compound] which results in increased abundance of Air Pollutants] which results in decreased expression of TMEM60 mRNA (PMID 26468118)
- [the compound results in increased abundance of Air Pollutants] which results in decreased expression of TMEM63B mRNA (PMID 38245732)
- [the compound results in increased abundance of Air Pollutants] which results in increased expression of TMEM67 mRNA (PMID 38245732)
- [the compound results in increased abundance of Air Pollutants] which results in increased expression of TMEM79 mRNA (PMID 38245732)
- [[Coal results in increased abundance of the compound] which results in increased abundance of Air Pollutants] which results in decreased expression of TMEM87A mRNA (PMID 26468118)
- [the compound results in increased abundance of Air Pollutants] which results in decreased expression of TMOD3 mRNA (PMID 38245732)
- [the compound results in increased abundance of Air Pollutants] which results in increased expression of TMPRSS3 mRNA (PMID 38245732)
- [the compound results in increased abundance of Air Pollutants] which results in decreased expression of TMSB10 mRNA (PMID 38245732)
- [the compound results in increased abundance of Air Pollutants] which results in decreased expression of TMT1A mRNA (PMID 38245732)
- [[Coal results in increased abundance of the compound] which results in increased abundance of Air Pollutants] which results in decreased expression of TMTC3 mRNA (PMID 26468118)
- [the compound results in increased abundance of Air Pollutants] which results in increased expression of TMX2 mRNA (PMID 38245732)
- [the compound results in increased abundance of Air Pollutants] which results in decreased expression of TNF protein (PMID 38245732)
- TNF promoter SNP affects the susceptibility to the compound (PMID 29497291)
- [the compound results in increased abundance of Air Pollutants] which results in decreased expression of TNFAIP3 mRNA (PMID 38245732)
- [the compound results in increased abundance of Air Pollutants] which results in decreased expression of TNFAIP6 mRNA (PMID 38245732)
- [the compound results in increased abundance of Air Pollutants] which results in decreased expression of TNFAIP8 mRNA (PMID 38245732)
- [the compound results in increased abundance of Air Pollutants] which results in increased expression of TNFAIP8L1 mRNA (PMID 38245732)
- [the compound results in increased abundance of Air Pollutants] which results in increased expression of TNFRSF18 mRNA (PMID 38245732)
- [the compound results in increased abundance of Air Pollutants] which results in increased expression of TNFRSF19 mRNA (PMID 38245732)
- [the compound results in increased abundance of Air Pollutants] which results in decreased expression of TNFRSF21 mRNA (PMID 38245732)
- [the compound results in increased abundance of Air Pollutants] which results in decreased expression of TNFRSF6B mRNA (PMID 38245732)
- [the compound results in increased abundance of Air Pollutants] which results in decreased expression of TNFRSF9 mRNA (PMID 38245732)
- [the compound results in increased abundance of Air Pollutants] which results in decreased expression of TNFSF10 mRNA (PMID 38245732)
- [the compound results in increased abundance of Air Pollutants] which results in increased expression of TNNT3 mRNA (PMID 38245732)
- [the compound results in increased abundance of Air Pollutants] which results in decreased expression of TNRC6C mRNA (PMID 38245732)
- [the compound results in increased abundance of Air Pollutants] which results in increased expression of TOGARAM2 mRNA (PMID 38245732)
- [the compound results in increased abundance of Air Pollutants] which results in decreased expression of TOR1AIP2 mRNA (PMID 38245732)
- pifithrin inhibits the reaction [the compound analog results in increased expression of TP53 mRNA] (PMID 23665932)
- [the compound results in increased abundance of Air Pollutants] which results in increased expression of TP53AIP1 mRNA (PMID 38245732)
- TP63 gene SNP affects the susceptibility to [[Coal results in increased abundance of the compound] which results in increased abundance of Air Pollutants] (PMID 25566987)
- [the compound results in increased abundance of Air Pollutants] which results in decreased expression of TPM1 mRNA (PMID 38245732)
- Decitabine inhibits the reaction [the compound results in decreased expression of TPM2 mRNA] (PMID 21095227)
- Decitabine inhibits the reaction [the compound results in decreased expression of TPM3 mRNA] (PMID 21095227)
- [the compound results in increased abundance of Air Pollutants] which results in increased expression of TPP1 mRNA (PMID 38245732)
- [the compound results in increased abundance of Air Pollutants] which results in increased expression of TPPP3 mRNA (PMID 38245732)
- [[Coal results in increased abundance of the compound] which results in increased abundance of Air Pollutants] which results in increased expression of TPSD1 mRNA (PMID 26468118)
- [the compound results in increased abundance of Air Pollutants] which results in decreased expression of TPT1 mRNA (PMID 38245732)
- [the compound results in increased abundance of Air Pollutants] which results in increased expression of TRAF3IP1 mRNA (PMID 38245732)
- [the compound results in increased abundance of Air Pollutants] which results in decreased expression of TRAPPC6B mRNA (PMID 38245732)
- [the compound results in increased abundance of Air Pollutants] which results in increased expression of TRIM11 mRNA (PMID 38245732)
- [[Coal results in increased abundance of the compound] which results in increased abundance of Air Pollutants] which results in decreased expression of TRIM13 mRNA (PMID 26468118)
- [[Coal results in increased abundance of the compound] which results in increased abundance of Air Pollutants] which results in decreased expression of TRIM14 mRNA (PMID 26468118)
- [the compound results in increased abundance of Air Pollutants] which results in decreased expression of TRIM22 mRNA (PMID 38245732)
- [the compound results in increased abundance of Air Pollutants] which results in increased expression of TRIM24 mRNA (PMID 38245732)
- [the compound results in increased abundance of Air Pollutants] which results in increased expression of TRIM29 mRNA (PMID 38245732)
- [the compound results in increased abundance of Air Pollutants] which results in decreased expression of TRIM69 mRNA (PMID 38245732)
- [[Coal results in increased abundance of the compound] which results in increased abundance of Air Pollutants] which results in decreased expression of TRIP4 mRNA (PMID 26468118)
- [the compound results in increased abundance of Air Pollutants] which results in decreased expression of TRMT11 mRNA (PMID 38245732)
- [the compound results in increased abundance of Air Pollutants] which results in decreased expression of TRNT mRNA (PMID 38245732)
- nonivamide inhibits the reaction [the compound results in increased expression of TRPA1 mRNA] (PMID 36847817)
- TRPA1 protein results in increased susceptibility to the compound (PMID 29658714)
- Decitabine inhibits the reaction [the compound results in decreased expression of TRPM4 mRNA] (PMID 21095227)
- [the compound results in increased abundance of Air Pollutants] which results in decreased expression of TRPM7 mRNA (PMID 38245732)
- TRPV3 protein results in increased susceptibility to the compound (PMID 29658714)
- [the compound results in increased abundance of Air Pollutants] which results in decreased expression of TSC22D3 mRNA (PMID 38245732)
- [the compound results in increased abundance of Air Pollutants] which results in increased expression of TSGA10 mRNA (PMID 38245732)
- [the compound results in increased abundance of Air Pollutants] which results in decreased expression of TSHZ1 mRNA (PMID 38245732)
- [the compound results in increased abundance of Air Pollutants] which results in increased expression of TSNAXIP1 mRNA (PMID 38245732)
- [the compound results in increased abundance of Air Pollutants] which results in increased expression of TSPAN1 mRNA (PMID 38245732)
- [the compound results in increased abundance of Air Pollutants] which results in increased expression of TSPAN19 mRNA (PMID 38245732)
- [the compound results in increased abundance of Air Pollutants] which results in decreased expression of TSPAN4 mRNA (PMID 38245732)
- [the compound results in increased abundance of Air Pollutants] which results in increased expression of TSPAN8 mRNA (PMID 38245732)
- [the compound results in increased abundance of Air Pollutants] which results in increased expression of TSPYL4 mRNA (PMID 38245732)
- [the compound results in increased abundance of Air Pollutants] which results in increased expression of TTC29 mRNA (PMID 38245732)
- [the compound results in increased abundance of Air Pollutants] which results in increased expression of TTC3 mRNA (PMID 38245732)
- Decitabine inhibits the reaction [the compound results in decreased expression of TTC7 mRNA] (PMID 21095227)
- [the compound results in increased abundance of Air Pollutants] which results in increased expression of TTLL10 mRNA (PMID 38245732)
- [the compound results in increased abundance of Air Pollutants] which results in increased expression of TTLL12 mRNA (PMID 38245732)
- Decitabine inhibits the reaction [the compound results in decreased expression of TUB mRNA] (PMID 21095227)
- [the compound results in increased abundance of Air Pollutants] which results in increased expression of TUBA1A mRNA (PMID 38245732)
- [the compound results in increased abundance of Air Pollutants] which results in increased expression of TUBA1B mRNA (PMID 38245732)
- [the compound results in increased abundance of Air Pollutants] which results in increased expression of TUBA4B mRNA (PMID 38245732)
- [the compound results in increased abundance of Air Pollutants] which results in decreased expression of TUBB3 mRNA (PMID 38245732)
- [the compound results in increased abundance of Air Pollutants] which results in increased expression of TUBB4B mRNA (PMID 38245732)
- [the compound results in increased abundance of Air Pollutants] which results in increased expression of TUBG1 mRNA (PMID 38245732)
- [the compound results in increased abundance of Air Pollutants] which results in increased expression of TULP3 mRNA (PMID 38245732)
- Decitabine inhibits the reaction [the compound results in decreased expression of TUSC3 mRNA] (PMID 21095227)
- [the compound results in increased abundance of Air Pollutants] which results in decreased expression of TWF1 mRNA (PMID 38245732)
- [the compound results in increased abundance of Air Pollutants] which results in decreased expression of TWIST1 mRNA (PMID 38245732)
- [the compound results in increased abundance of Air Pollutants] which results in decreased expression of TWSG1 mRNA (PMID 38245732)
- [the compound results in increased abundance of Air Pollutants] which results in increased expression of TXN mRNA (PMID 38245732)
- [the compound results in increased abundance of Air Pollutants] which results in decreased expression of TXNDC9 mRNA (PMID 38245732)
- [the compound results in increased abundance of Air Pollutants] which results in decreased expression of TXNIP mRNA (PMID 38245732)
- [the compound results in increased abundance of Air Pollutants] which results in decreased expression of TYMP mRNA (PMID 38245732)
- [[Coal results in increased abundance of the compound] which results in increased abundance of Air Pollutants] which results in increased expression of U2AF1L4 mRNA (PMID 26468118)
- [the compound results in increased abundance of Air Pollutants] which results in increased expression of UBAC2-AS1 mRNA (PMID 38245732)
- [the compound results in increased abundance of Air Pollutants] which results in increased expression of UBALD1 mRNA (PMID 38245732)
- [the compound results in increased abundance of Air Pollutants] which results in increased expression of UBB mRNA (PMID 38245732)
- [the compound results in increased abundance of Air Pollutants] which results in decreased expression of UBC mRNA (PMID 38245732)
- [the compound results in increased abundance of Air Pollutants] which results in decreased expression of UBD mRNA (PMID 38245732)
- [the compound results in increased abundance of Air Pollutants] which results in increased expression of UBE2J1 mRNA (PMID 38245732)
- [the compound results in increased abundance of Air Pollutants] which results in decreased expression of UBE2M mRNA (PMID 38245732)
- [the compound results in increased abundance of Air Pollutants] which results in decreased expression of UBE2Q1 mRNA (PMID 38245732)
- [the compound results in increased abundance of Air Pollutants] which results in increased expression of UBXN10 mRNA (PMID 38245732)
- [the compound results in increased abundance of Air Pollutants] which results in increased expression of UBXN11 mRNA (PMID 38245732)
- [the compound results in increased abundance of Air Pollutants] which results in increased expression of UBXN6 mRNA (PMID 38245732)
- [the compound results in increased abundance of Air Pollutants] which results in increased expression of UCP2 mRNA (PMID 38245732)
- [the compound results in increased abundance of Air Pollutants] which results in increased expression of UFC1 mRNA (PMID 38245732)
- Decitabine inhibits the reaction [the compound results in decreased expression of UGP2 mRNA] (PMID 21095227)
- [the compound results in increased abundance of Air Pollutants] which results in decreased expression of UGT1A9 mRNA (PMID 38245732)
- [the compound results in increased abundance of Air Pollutants] which results in increased expression of UGT2A1 mRNA (PMID 38245732)
- [the compound results in increased abundance of Air Pollutants] which results in increased expression of ULK4 mRNA (PMID 38245732)
- [the compound results in increased abundance of Air Pollutants] which results in increased expression of UMODL1-AS1 mRNA (PMID 38245732)
- Decitabine inhibits the reaction [the compound results in decreased expression of UNK mRNA] (PMID 21095227)
- [[Coal results in increased abundance of the compound] which results in increased abundance of Air Pollutants] which results in decreased expression of UPF3B mRNA (PMID 26468118)
- [the compound results in increased abundance of Air Pollutants] which results in increased expression of UPK3BL1 mRNA (PMID 38245732)
- [the compound results in increased abundance of Air Pollutants] which results in increased expression of URM1 mRNA (PMID 38245732)
- [the compound results in increased abundance of Air Pollutants] which results in increased expression of USP10 mRNA (PMID 38245732)
- [the compound results in increased abundance of Air Pollutants] which results in increased expression of USP11 mRNA (PMID 38245732)
- [the compound results in increased abundance of Air Pollutants] which results in increased expression of USP2 mRNA (PMID 38245732)
- [the compound results in increased abundance of Air Pollutants] which results in decreased expression of USP30-AS1 mRNA (PMID 38245732)
- [the compound results in increased abundance of Air Pollutants] which results in increased expression of USP36 mRNA (PMID 38245732)
- [the compound results in increased abundance of Air Pollutants] which results in increased expression of USP45 mRNA (PMID 38245732)
- [the compound results in increased abundance of Air Pollutants] which results in increased expression of UXT mRNA (PMID 38245732)
- [[Coal results in increased abundance of the compound] which results in increased abundance of Air Pollutants] which results in decreased expression of VAMP4 mRNA (PMID 26468118)
- [the compound results in increased abundance of Air Pollutants] which results in increased expression of VCP mRNA (PMID 38245732)
- [the compound results in increased abundance of Air Pollutants] which results in decreased expression of VGLL1 mRNA (PMID 38245732)
- [the compound results in increased abundance of Air Pollutants] which results in decreased expression of VHL mRNA (PMID 38245732)
- [the compound results in increased abundance of Air Pollutants] which results in increased expression of VIM-AS1 mRNA (PMID 38245732)
- [the compound results in increased abundance of Air Pollutants] which results in increased expression of VIRMA mRNA (PMID 38245732)
- [[Coal results in increased abundance of the compound] which results in increased abundance of Air Pollutants] which results in decreased expression of VKORC1L1 mRNA (PMID 26468118)
- [the compound results in increased abundance of Air Pollutants] which results in decreased expression of VMA21 mRNA (PMID 38245732)
- [the compound results in increased abundance of Air Pollutants] which results in decreased expression of VPS29 mRNA (PMID 38245732)
- [[Coal results in increased abundance of the compound] which results in increased abundance of Air Pollutants] which results in decreased expression of VPS45 mRNA (PMID 26468118)
- [the compound results in increased abundance of Air Pollutants] which results in decreased expression of VPS50 mRNA (PMID 38245732)
- [the compound results in increased abundance of Air Pollutants] which results in increased expression of VRK3 mRNA (PMID 38245732)
- [the compound results in increased abundance of Air Pollutants] which results in decreased expression of VSTM2L mRNA (PMID 38245732)
- [the compound results in increased abundance of Air Pollutants] which results in increased expression of VTA1 mRNA (PMID 38245732)
- [the compound results in increased abundance of Air Pollutants] which results in increased expression of VWA3B mRNA (PMID 38245732)
- [the compound results in increased abundance of Air Pollutants] which results in decreased expression of WASL mRNA (PMID 38245732)

Compound: Smoke (MeSH D012906)
